Pathway: 7-cyano-7-deazaguanine biosynthesis
Organism: Methanosphaerula palustris (strain ATCC BAA-1556 / DSM 19958 / E1-9c)

Class: Purine metabolism

Member: 7-cyano-7-deazaguanine synthase, gene queC (Mpal_0284), UniProt B8GJL3, EC 6.3.4.20
  7-carboxy-7-carbaguanine + NH4(+) + 2 ATP => 7-cyano-7-carbaguanine + 2 AMP + 2 diphosphate + 2 H(+) [RHEA:27982]
  7-carboxy-7-carbaguanine + ATP + H(+) => 7-carboxyadenylyl-7-carbaguanine + diphosphate [RHEA:85175]
  7-carboxyadenylyl-7-carbaguanine + NH4(+) => 7-amido-7-carbaguanine + AMP + 2 H(+) [RHEA:85179]
  7-amido-7-carbaguanine + ATP => 7-iminomethyladenylyl-7-carbaguanine + diphosphate [RHEA:85183]
  7-iminomethyladenylyl-7-carbaguanine => 7-cyano-7-carbaguanine + AMP + H(+) [RHEA:85187]
  Cofactors: Zn(2+)
  Function: Catalyzes the ATP-dependent conversion of 7-carboxy-7-deazaguanine (CDG) to 7-cyano-7-deazaguanine (preQ(0)).
  Evidence for the pathway: by sequence model
